Candidate Homo sapiens genes, from OCR of the figure and alias matching: RNR4, RNR3, MT-RNR2, RNR2

Caption: Checkpoint cascade in S. cerevisiae. DNA replication arrest and DNA lesions act as signals and are recognized by sensors to activate the checkpoint pathway. Sensors activate Mec1p kinase, followed by the consecutive phosphorylation of transducers and effectors to induce the expression of DNA damage response genes
Paper: Unique molecular mechanisms for maintenance and alteration of genetic information in the budding yeast Saccharomyces cerevisiae. Sayoko Ito-Harashima, et al. Genes Environ. 2017;39:28. PMC5709847, F1
Pathway figure: Checkpoint cascade in S
